CTP biosynthesis via de novo pathway in Burkholderia ambifaria (strain MC40-6)

Class: Pyrimidine metabolism

Sub-pathway: CTP from UDP
Step 2 of 2: CTP synthase, gene pyrG (BamMC406_2019), UniProt B1YT11, EC 6.3.4.2
  UTP + L-glutamine + ATP + H2O = CTP + L-glutamate + ADP + phosphate + 2 H(+) [RHEA:26426]
  L-glutamine + H2O = L-glutamate + NH4(+) [RHEA:15889]
  UTP + NH4(+) + ATP = CTP + ADP + phosphate + 2 H(+) [RHEA:16597]
  Regulation: Allosterically activated by GTP, when glutamine is the substrate; GTP has no effect on the reaction when ammonia is the substrate. The allosteric effector GTP functions by stabilizing the protein conformation that binds the tetrahedral intermediate(s) formed during glutamine hydrolysis. Inhibited by the product CTP, via allosteric rather than competitive inhibition.
  Function: Catalyzes the ATP-dependent amination of UTP to CTP with either L-glutamine or ammonia as the source of nitrogen. Regulates intracellular CTP levels through interactions with the four ribonucleotide triphosphates.
  Evidence for the pathway: by sequence model
